ModelSEED model template for fungi. Each reaction is followed by the functional roles that bring it into a model.

NAD + CoA + 3-Oxo-2-methylpropanoate <=> NADH + CO2 + Propionyl-CoA (rxn00671; conditional)
  requires: Methylmalonate-semialdehyde dehydrogenase [inositol] (EC 1.2.1.27) OR Methylmalonate-semialdehyde dehydrogenase (EC 1.2.1.27)
FADH2 + Methacrylyl-CoA => FAD + Isobutyryl-CoA (rxn01924; conditional)
  requires: Branched-chain acyl-CoA dehydrogenase (EC 1.3.99.12) OR Probable acyl-CoA dehydrogenase (EC 1.3.99.3)
ALCTT <=> 2-Oxo-3-hydroxyisovalerate (rxn02187; conditional)
  requires: Ketol-acid reductoisomerase (EC 1.1.1.86)
FADH2 + Tiglyl-CoA => FAD + 2-Methylbutyryl-CoA (rxn02270; conditional)
  requires: Branched-chain acyl-CoA dehydrogenase (EC 1.3.99.12) OR Probable acyl-CoA dehydrogenase (EC 1.3.99.3)
2-Oxoglutarate + 4-Hydroxy-L-glutamate <=> L-Glutamate + 4-Hydroxy-2-oxoglutarate (rxn02339; conditional)
  requires: Aspartate aminotransferase (EC 2.6.1.1)
CoA + Pyruvate + Oxidizedferredoxin => CO2 + Acetyl-CoA + H+ + Reducedferredoxin (rxn05938; conditional)
  requires: Pyruvate:ferredoxin oxidoreductase, alpha subunit (EC 1.2.7.1) OR Pyruvate:ferredoxin oxidoreductase, gamma subunit (EC 1.2.7.1) OR Pyruvate:ferredoxin oxidoreductase, porE subunit (EC 1.2.7.1) OR Pyruvate:ferredoxin oxidoreductase, porF subunit (EC 1.2.7.1) OR Pyruvate:ferredoxin oxidoreductase, delta subunit (EC 1.2.7.1) OR Pyruvate:ferredoxin oxidoreductase, beta subunit (EC 1.2.7.1) OR Pyruvate-flavodoxin oxidoreductase (EC 1.2.7.-)
Homocysteine + S-Methyl-L-methionine <=> 2 L-Methionine + H+ (rxn08703; conditional)
  requires: Homocysteine S-methyltransferase (EC 2.1.1.10)
H2O [inside] + ATP [inside] + L-Methionine [outside] => ADP [inside] + Phosphate [inside] + L-Methionine [inside] + H+ [inside] (rxn05219; conditional)
  requires: RTX toxin transporter, ATP-binding protein AND Methionine ABC transporter permease protein AND Methionine ABC transporter substrate-binding protein
Acetyl-CoA + Spermidine => CoA + H+ + N1-Acetylspermidine (rxn09264; conditional)
  requires: Spermidine N1-acetyltransferase (EC 2.3.1.57)
Acetyl-CoA + Spermidine => CoA + H+ + N8-Acetylspermidine (rxn09265; conditional)
  requires: Spermidine N1-acetyltransferase (EC 2.3.1.57)
L-Serine + Homocysteine <=> H2O + Cystathionine (rxn00953; conditional)
  requires: Cystathionine beta-synthase (EC 4.2.1.22) OR cystathionine beta-synthase (EC 4.2.1.22)
O2 + L-Phenylalanine + Tetrahydrobiopterin => L-Tyrosine + 4a-Hydroxytetrahydrobiopterin (rxn04989; conditional)
  requires: Phenylalanine-4-hydroxylase (EC 1.14.16.1)
H+ [outside] + L-Tyrosine [outside] <=> H+ [inside] + L-Tyrosine [inside] (rxn05301; conditional)
  requires: Aromatic amino acid transport protein aroP OR Tyrosine-specific transport protein
H2O [inside] + ATP [inside] + L-Lysine [outside] => ADP [inside] + Phosphate [inside] + L-Lysine [inside] + H+ [inside] (rxn05151; conditional)
  requires: Lysine-arginine-ornithine-binding periplasmic protein precursor (TC 3.A.1.3.1)
L-Lysine [outside] + H+ [outside] + Cadaverine [inside] <=> L-Lysine [inside] + H+ [inside] + Cadaverine [outside] (rxn10148; conditional)
  requires: Lysine/cadaverine antiporter membrane protein CadB
H2O [inside] + ATP [inside] + Sulfate [outside] => ADP [inside] + Phosphate [inside] + Sulfate [inside] + H+ [inside] (rxn05153; conditional)
  requires: Sulfate transporter, CysZ-type OR (Sulfate transport system permease protein CysT AND Sulfate transport system permease protein CysW AND Sulfate and thiosulfate import ATP-binding protein CysA (EC 3.6.3.25) AND Sulfate and thiosulfate binding protein CysP)
Sulfate [outside] + H+ [outside] <=> Sulfate [inside] + H+ [inside] (rxn05651; conditional)
  requires: Sulfate permease, Pit-type OR Sulfate permease
H2O + ATP + GTP + Sulfate <=> Phosphate + PPi + GDP + APS (rxn09240; conditional)
  requires: Sulfate adenylyltransferase subunit 1 (EC 2.7.7.4) AND Sulfate adenylyltransferase subunit 2 (EC 2.7.7.4)
APS + trdrd => AMP + H+ + Sulfite + trdox (rxn05256; conditional)
  requires: Adenylyl-sulfate reductase [thioredoxin] (EC 1.8.4.10) AND Phosphoadenylyl-sulfate reductase [thioredoxin] (EC 1.8.4.8)
H2O [inside] + ATP [inside] + L-Arginine [outside] => ADP [inside] + Phosphate [inside] + L-Arginine [inside] + H+ [inside] (rxn05154; conditional)
  requires: Arginine ABC transporter, permease protein ArtQ OR Arginine ABC transporter, periplasmic arginine-binding protein ArtJ OR Arginine ABC transporter, ATP-binding protein ArtP OR Arginine ABC transporter, permease protein ArtM
L-Arginine [outside] + H+ [outside] <=> L-Arginine [inside] + H+ [inside] (rxn05303; conditional)
  requires: Arginine permease RocE
L-Arginine [outside] + Ornithine [inside] <=> L-Arginine [inside] + Ornithine [outside] (rxn10131; conditional)
  requires: Arginine/ornithine antiporter ArcD
H2O [inside] + ATP [inside] + Ornithine [outside] => ADP [inside] + Phosphate [inside] + Ornithine [inside] + H+ [inside] (rxn05156; conditional)
  requires: Lysine-arginine-ornithine-binding periplasmic protein precursor (TC 3.A.1.3.1)
Ornithine [inside] + Putrescine [outside] <=> Ornithine [outside] + Putrescine [inside] (rxn10182; conditional)
  requires: Putrescine/proton symporter, putrescine/ornithine antiporter PotE
H+ [outside] + Putrescine [outside] => H+ [inside] + Putrescine [inside] (rxn05687; conditional)
  requires: Putrescine/proton symporter, putrescine/ornithine antiporter PotE
H2O [inside] + ATP [inside] + L-Histidine [outside] => ADP [inside] + Phosphate [inside] + H+ [inside] + L-Histidine [inside] (rxn05164; conditional)
  requires: Histidine ABC transporter, histidine-binding periplasmic protein precursor HisJ (TC 3.A.1.3.1) OR Histidine ABC transporter, permease protein HisQ (TC 3.A.1.3.1) OR Histidine ABC transporter, ATP-binding protein HisP (TC 3.A.1.3.1) OR Histidine ABC transporter, permease protein HisM (TC 3.A.1.3.1)
H2O [inside] + ATP [inside] + H2S2O3 [outside] => ADP [inside] + Phosphate [inside] + H+ [inside] + H2S2O3 [inside] (rxn05176; conditional)
  requires: Sulfate and thiosulfate binding protein CysP OR Sulfate and thiosulfate import ATP-binding protein CysA (EC 3.6.3.25)
H2S2O3 + O-Acetyl-L-serine + trdrd => Acetate + H+ + Sulfite + L-Cysteine + trdox (rxn05733; conditional)
  requires: Cysteine synthase (EC 2.5.1.47)
H2O [inside] + ATP [inside] + D-Methionine [outside] => ADP [inside] + Phosphate [inside] + H+ [inside] + D-Methionine [inside] (rxn05183; conditional)
  requires: RTX toxin transporter, ATP-binding protein AND Methionine ABC transporter permease protein AND Methionine ABC transporter substrate-binding protein
L-Proline [outside] + Na+ [outside] <=> L-Proline [inside] + Na+ [inside] (rxn05221; conditional)
  requires: Sodium/proline symporter OR Proline/sodium symporter PutP (TC 2.A.21.2.1)
H+ [outside] + L-Proline [outside] <=> H+ [inside] + L-Proline [inside] (rxn05638; conditional)
  requires: L-Proline/Glycine betaine transporter ProP OR Proline/betaine transporter ProP
L-Proline [outside] <=> L-Proline [inside] (rxn10945; conditional)
  requires: L-Proline/Glycine betaine transporter ProP
H+ [outside] + L-Threonine [outside] <=> H+ [inside] + L-Threonine [inside] (rxn05300; conditional)
  requires: L-threonine transporter, anaerobically inducible
L-Phenylalanine [outside] + H+ [outside] <=> L-Phenylalanine [inside] + H+ [inside] (rxn05306; conditional)
  requires: Aromatic amino acid transport protein aroP AND Phenylalanine-specific permease
L-Serine [outside] + H+ [outside] <=> L-Serine [inside] + H+ [inside] (rxn05307; conditional)
  requires: D-serine/D-alanine/glycine transporter OR Serine transporter
H+ [outside] + D-Alanine [outside] <=> H+ [inside] + D-Alanine [inside] (rxn05494; conditional)
  requires: D-serine/D-alanine/glycine transporter OR Sodium:alanine symporter family protein OR (D-alanine glycine permease DagA AND D-serine/D-alanine/glycine transporter)
H2O [inside] + ATP [inside] + L-Methionine S-oxide [outside] => ADP [inside] + Phosphate [inside] + H+ [inside] + L-Methionine S-oxide [inside] (rxn05613; conditional)
  requires: RTX toxin transporter, ATP-binding protein AND Methionine ABC transporter permease protein AND Methionine ABC transporter substrate-binding protein
H2O [inside] + ATP [inside] + L-methionine R-oxide [outside] => ADP [inside] + Phosphate [inside] + H+ [inside] + L-methionine R-oxide [inside] (rxn05614; conditional)
  requires: RTX toxin transporter, ATP-binding protein AND Methionine ABC transporter permease protein AND Methionine ABC transporter substrate-binding protein
H+ [outside] + D-Serine [outside] <=> H+ [inside] + D-Serine [inside] (rxn05649; conditional)
  requires: D-serine/D-alanine/glycine transporter
L-Tryptophan [outside] + H+ [outside] <=> L-Tryptophan [inside] + H+ [inside] (rxn05663; conditional)
  requires: Tryptophan-specific transport protein OR Substrate-specific component TrpP of tryptophan ECF transporter OR Aromatic amino acid transport protein aroP OR Low affinity tryptophan permease

The pathway above is Amino Acids and Derivatives.